Compound: Dihydroanhydropodorhizol
KEGG compound C10557
Also called: Yatein; (-)-Yatein; (3R,4R)-4-(1,3-Benzodioxol-5-ylmethyl)-3-(3,4,5-trimethoxybenzyl)dihydrofuran-2(3H)-one

[Properties]
- Formula: C22H24O7
- Exact mass: 400.1522
- Mol weight: 400.42

[Reactions]
- Dihydroanhydropodorhizol + 2-Oxoglutarate + Oxygen <=> Deoxypodophyllotoxin + Succinate + CO2 + H2O (R11210, EC 1.14.20.8)
- S-Adenosyl-L-methionine + (-)-5'-Demethylyatein <=> S-Adenosyl-L-homocysteine + Dihydroanhydropodorhizol (R11545, EC 2.1.1.330)

[Pathways]
- Biosynthesis of various plant secondary metabolites (map00999)
- Biosynthesis of phenylpropanoids (map01061)
- Metabolic pathways (map01100)
- Biosynthesis of secondary metabolites (map01110)

[Classification]
- Phytochemical compounds > Phenylpropanoids > Lignans > Lignans

[Cross-references]
- CAS: 40456-50-6
- PubChem: 12740
- ChEBI: 4553
- KNApSAcK: C00002598
- PDB-CCD: YTN[PDBj]
- NIKKAJI: J257.868I
